rpgrip1l (ZFIN:ZDB-GENE-081104-81)
Organism: Danio rerio
Type: Gene Ontology causal activity model

Annotated activities:
- rpgrip1l acts causally upstream of or within embryonic pattern specification [mutant phenotype: PMID 19430481]